hanpo-GEM: Terpenoid backbone biosynthesis
Organism: Ogataea polymorpha
34 reactions and 14 genes.

- 2 acetyl-CoA ⇌ acetoacetyl-CoA + CoA in the cytoplasm. acetyl-CoA C-acetyltransferase (EC 2.3.1.9), encoded by Hanpo2_16634.
- acetoacetyl-CoA + acetyl-CoA + H2O → 3-hydroxy-3-methylglutaryl-CoA + CoA + H+ in the cytoplasm. hydroxymethylglutaryl CoA synthase (EC 2.3.3.10), encoded by Hanpo2_16399.
- 3-hydroxy-3-methylglutaryl-CoA + 2 H+ + 2 NADPH → (R)-mevalonate + CoA + 2 NADP(+) in the cytoplasm. hydroxymethylglutaryl CoA reductase (EC 1.1.1.34), encoded by Hanpo2_15791.
- (R)-mevalonate + CTP → (R)-5-phosphomevalonic acid + CDP + H+ in the cytoplasm. mevalonate kinase (ctp) (EC 2.7.1.36), encoded by ERG12 [YMR208W].
- (R)-5-phosphomevalonic acid + ATP → (R)-5-diphosphomevalonic acid + ADP in the cytoplasm. phosphomevalonate kinase (EC 2.7.4.2), encoded by Hanpo2_88509.
- (R)-5-diphosphomevalonic acid + ATP → ADP + CO2 + isopentenyl diphosphate + phosphate in the cytoplasm. mevalonate pyrophoshate decarboxylase (EC 4.1.1.33), encoded by Hanpo2_97594.
- isopentenyl diphosphate + prenyl diphosphate(3-) → diphosphate + geranyl diphosphate in the cytoplasm. dimethylallyltranstransferase (EC 2.5.1.1, 2.5.1.10), encoded by Hanpo2_17093.
- geranyl diphosphate + isopentenyl diphosphate → farnesyl diphosphate + diphosphate in the cytoplasm. geranyltranstransferase (EC 2.5.1.1, 2.5.1.10), encoded by Hanpo2_17093.
- farnesyl diphosphate + isopentenyl diphosphate → geranylgeranyl diphosphate + diphosphate in the cytoplasm. farnesyltranstransferase (EC 2.5.1.-, 2.5.1.1, 2.5.1.10, 2.5.1.29), encoded by Hanpo2_10669. PMID 7665600.
- isopentenyl diphosphate ⇌ prenyl diphosphate(3-) in the cytoplasm. isopentenyl-diphosphate D-isomerase (EC 5.3.3.2), encoded by Hanpo2_15154.
- (R)-mevalonate + GTP → (R)-5-phosphomevalonic acid + GDP + H+ in the cytoplasm. mevalonate kinase (gtp) (EC 2.7.1.36), encoded by ERG12 [YMR208W].
- 2 acetyl-CoA ⇌ acetoacetyl-CoA + CoA in the mitochondrion. acetyl-CoA C-acetyltransferase (EC 2.3.1.9), encoded by Hanpo2_16634.
- acetoacetyl-CoA + acetyl-CoA + H2O → 3-hydroxy-3-methylglutaryl-CoA + CoA + H+ in the mitochondrion. hydroxymethylglutaryl CoA synthase (EC 2.3.3.10), encoded by Hanpo2_16399.
- 4-hydroxybenzoate + nonaprenyl diphosphate ⇌ diphosphate + 2 H+ + nonaprenyl 4-hydroxybenzoate in the cytoplasm. CAAX farnesyltransferase (EC 2.5.1.58), encoded by Hanpo2_16675 and Hanpo2_95245. PMID 1763050.
- farnesyl diphosphate + isopentenyl diphosphate → diphosphate + geranylgeranyl diphosphate in the lipid particle. cis-prenyltransferase step 01 (EC 2.5.1.87), encoded by Hanpo2_15141 or Hanpo2_16304. PMID 12702274.
- geranylgeranyl diphosphate + isopentenyl diphosphate → diphosphate + pentaprenyl diphosphate in the lipid particle. cis-prenyltransferase step 02 (EC 2.5.1.87), encoded by Hanpo2_15141 or Hanpo2_16304. PMID 12702274.
- isopentenyl diphosphate + pentaprenyl diphosphate → diphosphate + hexaprenyl diphosphate in the lipid particle. cis-prenyltransferase step 03 (EC 2.5.1.87), encoded by Hanpo2_15141 or Hanpo2_16304. PMID 12702274.
- hexaprenyl diphosphate + isopentenyl diphosphate → diphosphate + heptaprenyl diphosphate in the lipid particle. cis-prenyltransferase step 04 (EC 2.5.1.87), encoded by Hanpo2_15141 or Hanpo2_16304. PMID 12702274.
- heptaprenyl diphosphate + isopentenyl diphosphate → diphosphate + octaprenyl diphosphate in the lipid particle. cis-prenyltransferase step 05 (EC 2.5.1.87), encoded by Hanpo2_15141 or Hanpo2_16304. PMID 12702274.
- isopentenyl diphosphate + octaprenyl diphosphate → diphosphate + nonaprenyl diphosphate in the lipid particle. cis-prenyltransferase step 06 (EC 2.5.1.87), encoded by Hanpo2_15141 or Hanpo2_16304. PMID 12702274.
- isopentenyl diphosphate + nonaprenyl diphosphate → decaprenyl diphosphate + diphosphate in the lipid particle. cis-prenyltransferase step 07 (EC 2.5.1.87), encoded by Hanpo2_15141 or Hanpo2_16304. PMID 12702274.
- decaprenyl diphosphate + isopentenyl diphosphate → diphosphate + undecaprenyl diphosphate in the lipid particle. cis-prenyltransferase step 08 (EC 2.5.1.87), encoded by Hanpo2_15141 or Hanpo2_16304. PMID 12702274.
- isopentenyl diphosphate + undecaprenyl diphosphate → diphosphate + dodecaprenyl diphosphate in the lipid particle. cis-prenyltransferase step 09 (EC 2.5.1.87), encoded by Hanpo2_15141 or Hanpo2_16304. PMID 12702274.
- dodecaprenyl diphosphate + isopentenyl diphosphate → diphosphate + tridecaprenyl diphosphate in the lipid particle. cis-prenyltransferase step 10 (EC 2.5.1.87), encoded by Hanpo2_15141 or Hanpo2_16304. PMID 12702274.
- isopentenyl diphosphate + tridecaprenyl diphosphate → diphosphate + tetradecaprenyl diphosphate in the lipid particle. cis-prenyltransferase step 11 (EC 2.5.1.87), encoded by Hanpo2_15141 or Hanpo2_16304. PMID 12702274.
- isopentenyl diphosphate + tetradecaprenyl diphosphate → diphosphate + pentadecaprenyl diphosphate in the lipid particle. cis-prenyltransferase step 12 (EC 2.5.1.87), encoded by Hanpo2_15141 or Hanpo2_16304. PMID 12702274.
- isopentenyl diphosphate + pentadecaprenyl diphosphate → diphosphate + hexadecaprenyl diphosphate in the lipid particle. cis-prenyltransferase step 13 (EC 2.5.1.87), encoded by Hanpo2_15141 or Hanpo2_16304. PMID 12702274.
- hexadecaprenyl diphosphate + isopentenyl diphosphate ⇌ diphosphate + heptadecaprenyl diphosphate in the lipid particle. cis-prenyltransferase step 14 (EC 2.5.1.87), encoded by Hanpo2_15141 or Hanpo2_16304. PMID 12702274.
- heptadecaprenyl diphosphate + isopentenyl diphosphate ⇌ diphosphate + octadecaprenyl diphosphate in the lipid particle. cis-prenyltransferase step 15 (EC 2.5.1.87), encoded by Hanpo2_15141 or Hanpo2_16304. PMID 12702274.
- isopentenyl diphosphate + octadecaprenyl diphosphate → diphosphate + nonadecaprenyl diphosphate in the lipid particle. cis-prenyltransferase step 16 (EC 2.5.1.87), encoded by Hanpo2_15141 or Hanpo2_16304. PMID 12702274.
- isopentenyl diphosphate + nonadecaprenyl diphosphate → diphosphate + icosaprenyl diphosphate in the lipid particle. cis-prenyltransferase step 17 (EC 2.5.1.87), encoded by Hanpo2_15141 or Hanpo2_16304. PMID 12702274.
- icosaprenyl diphosphate + isopentenyl diphosphate → diphosphate + henicosaprenyl diphosphate in the lipid particle. cis-prenyltransferase step 18 (EC 2.5.1.87), encoded by Hanpo2_15141 or Hanpo2_16304. PMID 12702274.
- henicosaprenyl diphosphate + isopentenyl diphosphate → diphosphate + docosaprenyl diphosphate in the lipid particle. cis-prenyltransferase step 19 (EC 2.5.1.87), encoded by Hanpo2_15141 or Hanpo2_16304. PMID 12702274.
- isopentenyl diphosphate + pentaprenyl diphosphate → diphosphate + hexaprenyl diphosphate in the mitochondrion. trans-pentaprenyltranstransferase (EC 2.5.1.-), encoded by Hanpo2_16303. PMID 2198286.

Genes: Hanpo2_16634, Hanpo2_16675, Hanpo2_95245, Hanpo2_15141, Hanpo2_16304, Hanpo2_17093, Hanpo2_10669, Hanpo2_15791, Hanpo2_16399, Hanpo2_15154, ERG12, Hanpo2_97594, Hanpo2_88509, Hanpo2_16303